Relations of Homo sapiens SNORD115-2 in Comparative Toxicogenomics Database, through Pathway Commons

SNORD115-2 is affected by benzo[a]pyrene [PMID 27901495]; valproic acid [PMID 29154799].